6,7-dihydrobiopterin (Homo sapiens): relations recorded in HumanCyc
Pathway Commons derived these pairs by rule from the database's reactions. Any PMIDs belong to those reactions, and may not test the pair.

6,7-dihydrobiopterin is used to produce 7,8-dihydrobiopterin.